Organism: Brucella ovis (strain ATCC 25840 / 63/290 / NCTC 10512)

Sub-pathway: 7,8-dihydroneopterin triphosphate from GTP
Step 1 of 1: GTP cyclohydrolase 1, gene folE (BOV_1041), UniProt A5VQL0, EC 3.5.4.16
  GTP + H2O = 7,8-dihydroneopterin 3'-triphosphate + formate + H(+) [RHEA:17473]
  Evidence for the pathway: by sequence model

Pathway: 7,8-dihydroneopterin triphosphate biosynthesis (cofactor biosynthesis) in Brucella ovis (strain ATCC 25840 / 63/290 / NCTC 10512).
